hydroxycinnamic acid tyramine amides biosynthesis

Organisms with evidence: Nicotiana tabacum, Papaver somniferum, Solanum tuberosum
Source: MetaCyc

Identifier: PWY-5474
Synonyms: hydroxycinnamic acid amides biosynthesis
Pathway class: Nitrogen-Containing Secondary Compound Biosynthesis
Expected taxonomic range: Embryophyta
Expected taxonomic range: Embryophyta
References: PMID 12228382, 9288939, 9933628, 10467029

Summary:
Like hydroxycinnamic acid serotonin amides (hydroxycinnamic acid serotonin amides biosynthesis), hydroxycinnamic acid tyramine amides belong to the larger group of N-hydroxycinnamic acid amides (HCAAs). HCAAs are synthesized by the condensation of hydroxycinnamoyl-CoA thioesters and aromatic amines. The hydroxycinnamoyl-CoA thioesters include cinnamoyl-CoA, p-coumaroyl-CoA, caffeoyl-CoA, feruloyl-CoA and sinapoyl-CoA. The aromatic amines include tyramine, octopamine, tryptamine, serotonin, dopamine and noradrenaline. The biosynthesis of HCAAs of tyramine is catalyzed by tyramine N-hydroxycinnamoyltransferase (THT).

Hydroxycinnamic acid tyramine amides are wide-spread in higher plants. They are frequently found insoluble constituents of the cell wall. Incorporation of hydroxycinnamic acid tyramine amides into cell wall is believed to enhance the efficiency of cell all to act as a barrier against pathogens by increasing the rigidity and decreasing the digestibility of the cell wall. In agreement with their proposed roles, the potato THT activity was shown increase upon pathogen (P. infestans) infection, and also increase in wounded tuber [PMID 9933628].

Reaction steps:
1. L-tyrosine + H+ => tyramine + CO2 (EC 4.1.1.28, 4.1.1.25; TYROSINE-DECARBOXYLASE-RXN)
   enzyme: tyrosine decarboxylase, gene not recorded
   enzyme: tyrosine decarboxylase [Drosophila melanogaster], encoded by Tdc2 (A1Z6N4)
   enzyme: tyrosine decarboxylase [Rhodiola sachalinensis], encoded by TyrDC (Q1KLR8)
   enzyme: L-tyrosine decarboxylase [Methanocaldococcus jannaschii], encoded by mfnA (MJ0050); cofactors: pyridoxal 5'-phosphate; inhibited by o-methylhydroxylamine, hydroxylamine
   enzyme: tyrosine decarboxylase [Papaver somniferum], encoded by TYDC1, TYDC2
   enzyme: tyrosine decarboxylase [Rhodiola rosea], encoded by TyrDC
   enzyme: tyrosine decarboxylase [Enterococcus faecalis EnGen0310 = MMH594], encoded by tyrDC (EFMMH594_12992)
2. feruloyl-CoA + tyramine <=> H+ + N-feruloyltyramine + coenzyme A (EC 2.3.1.110; TYRAMINE-N-FERULOYLTRANSFERASE-RXN)
   enzyme: feruloyl-CoA:tyramine  N-(hydroxycinnamoyl)transferase, gene not recorded (protein tyramine N-hydroxycinnamoyltransferase); inhibited by Zn2+, Fe2+, Cu2+
   enzyme: feruloyl-CoA:tyramine N-(hydroxycinnamoyl)transferase, gene not recorded (protein tyramine N-hydroxycinnamoyltransferase); activated by ethanol; inhibited by L-tyrosine benzyl ester
   enzyme: feruloyl-CoA:tyramine N-(hydroxycinnamoyl)transferase, gene not recorded (protein tyramine hydroxycinnamoyltransferase); activated by Mn2+, Cu2+, Ca2+, Mg2+; inhibited by Fe2+, Zn2+
   enzyme: feruloyl-CoA:tyramine N-(hydroxycinnamoyl)transferase, gene not recorded (protein tyramine N-hydroxycinnamoyltransferase)
   enzyme: feruloyl-CoA:tyramine N-(hydroxycinnamoyl)transferase [Solanum tuberosum], encoded by THT
3. tyramine + cinnamoyl-CoA => H+ + cinnamoyltyramine + coenzyme A (EC 2.3.1.110; RXN-8713)
   enzyme: (E)-cinnamoyl-CoA:tyramine N-(hydroxycinnamoyl)transferase, gene not recorded (protein tyramine N-hydroxycinnamoyltransferase)
   enzyme: (E)-cinnamoyl-CoA:tyramine  N-(hydroxycinnamoyl)transferase, gene not recorded (protein tyramine N-hydroxycinnamoyltransferase)
   enzyme: (E)-cinnamoyl-CoA:tyramine  N-(hydroxycinnamoyl)transferase [Solanum tuberosum], encoded by THT
   follows step 1
4. tyramine + sinapoyl-CoA => H+ + sinapoyltyramine + coenzyme A (EC 2.3.1.110; RXN-8714)
   enzyme: sinapoyl-CoA:tyramine N-(hydroxycinnamoyl)transferase, gene not recorded (protein tyramine N-hydroxycinnamoyltransferase)
   enzyme: sinapoyl-CoA:tyramine  N-(hydroxycinnamoyl)transferase, gene not recorded (protein tyramine N-hydroxycinnamoyltransferase)
   enzyme: sinapoyl-CoA:tyramine  N-(hydroxycinnamoyl)transferase [Solanum tuberosum], encoded by THT
   follows step 1
5. (E)-4-coumaroyl-CoA + tyramine => H+ + p-coumaroyltyramine + coenzyme A (EC 2.3.1.110; RXN-8715)
   enzyme: 4-coumaroyl-CoA:tyramine N-(hydroxycinnamoyl)transferase, gene not recorded (protein tyramine N-hydroxycinnamoyltransferase)
   enzyme: 4-coumaroyl-CoA:tyramine N-(hydroxycinnamoyl)transferase [Solanum tuberosum], encoded by THT
   follows step 1

Genes (7): Tdc2, TyrDC, mfnA, TYDC1, TYDC2, tyrDC, THT
